# amyloid beta A4 precursor protein-binding family B member 1-interacting protein
KEGG ortholog K17704
Symbol: APBB1IP, RIAM

[Pathways]
* Rap1 signaling pathway (map04015)
* Platelet activation (map04611)

[Genes in model organisms]
* Homo sapiens (human): APBB1IP
* Mus musculus (house mouse): Apbb1ip
* Rattus norvegicus (rat): Apbb1ip
* Danio rerio (zebrafish): apbb1ip

[References]
* Colo GP et al. The MRL proteins: adapting cell adhesion, migration and growth. Eur J Cell Biol 91:861-8 (2012) doi:10.1016/j.ejcb.2012.03.001
* Inagaki T et al. The retinoic acid-responsive proline-rich protein is identified in promyeloleukemic HL-60 cells. J Biol Chem 278:51685-92 (2003) doi:10.1074/jbc.M308016200
